EC 2.5.1.77: 7,8-didemethyl-8-hydroxy-5-deazariboflavin synthase (BRENDA)
Reaction: 5-amino-6-(D-ribitylamino)uracil + 3-(4-hydroxyphenyl)pyruvate + 2 S-adenosyl-L-methionine + H2O = 7,8-didemethyl-8-hydroxy-5-deazariboflavin + 2 L-methionine + 2 5'-deoxyadenosine + oxalate + NH3
Class: Transferases > Transferring alkyl or aryl groups, other than methyl groups > Transferring alkyl or aryl groups, other than methyl groups (only sub-subclass identified to date)
Synonyms: fbiC, FO synthase, MSMEG_5126, PHR1